# Desoximetasone (USP/INN)
KEGG drug D03697
Also called: Topicort (TN)

Properties:
* Formula: C22H29FO4
* Exact mass: 376.2050
* Mol weight: 376.46

Efficacy:
* Anti-inflammatory, Glucocorticoid receptor agonist

Diseases:
* Plaque psoriasis

Targets:
* NR3C1 (GR)

Pathways of the targets:
* Neuroactive ligand-receptor interaction (hsa04080)

Class:
* Anti-inflammatory
* DG01955  Corticosteroid
* DG02068  Glucocorticoid

Products:
* DESOXIMETASONE (A-S Medication Solutions), DESOXIMETASONE (Actavis Pharma), DESOXIMETASONE (Actavis Pharma), DESOXIMETASONE (Cadila Healthcare Limited), DESOXIMETASONE (Cadila Healthcare Limited), DESOXIMETASONE (Cosette Pharmaceuticals), DESOXIMETASONE (E. Fougera & Co. a division of Fougera Pharmaceuticals), DESOXIMETASONE (E. Fougera & Co. a division of Fougera Pharmaceuticals), DESOXIMETASONE (Glenmark Pharmaceuticals), DESOXIMETASONE (Lupin Pharmaceuticals), DESOXIMETASONE (Lupin Pharmaceuticals), DESOXIMETASONE (Lupin Pharmaceuticals), DESOXIMETASONE (Lupin Pharmaceuticals), DESOXIMETASONE (Lupin Pharmaceuticals), DESOXIMETASONE (Novel Laboratories), DESOXIMETASONE (Perrigo New York), DESOXIMETASONE (Perrigo New York), DESOXIMETASONE (Perrigo New York), DESOXIMETASONE (Preferred Pharmaceuticals), DESOXIMETASONE (Preferred Pharmaceuticals), DESOXIMETASONE (Proficient Rx LP), DESOXIMETASONE (Proficient Rx LP), DESOXIMETASONE (Rising Pharmaceuticals), DESOXIMETASONE (Rising Pharmaceuticals), TOPICORT (Taro Pharmaceuticals U.S.A.), DESOXIMETASONE (Taro Pharmaceuticals U.S.A.), TOPICORT (Taro Pharmaceuticals U.S.A.), DESOXIMETASONE (Taro Pharmaceuticals U.S.A.), DESOXIMETASONE (Taro Pharmaceuticals U.S.A.), DESOXIMETASONE (Teligent Pharma), DESOXIMETASONE (Teligent Pharma), DESOXIMETASONE (VersaPharm Incorporated), DESOXIMETASONE (Versapharm Incorporated), DESOXIMETASONE (Viona Pharmaceuticals), DESOXIMETASONE (Viona Pharmaceuticals), DESOXIMETASONE (Zydus Pharmaceuticals (USA)), DESOXIMETASONE (Zydus Pharmaceuticals (USA)), DESOXIMETASONE OINT 0.05% (SOLA Pharmaceuticals)

Classification:
* Anatomical Therapeutic Chemical (ATC) classification > D DERMATOLOGICALS > D07 CORTICOSTEROIDS, DERMATOLOGICAL PREPARATIONS > D07A CORTICOSTEROIDS, PLAIN > D07AC Corticosteroids, potent (group III) > D07AC03 Desoximetasone
* Anatomical Therapeutic Chemical (ATC) classification > D DERMATOLOGICALS > D07 CORTICOSTEROIDS, DERMATOLOGICAL PREPARATIONS > D07X CORTICOSTEROIDS, OTHER COMBINATIONS > D07XC Corticosteroids, potent, other combinations > D07XC02 Desoximetasone
* USP drug classification > Dermatological Agents > Dermatitis and Pruitus Agents > Glucocorticoids, Medium Potency > Desoximetasone
* USP drug classification > Dermatological Agents > Dermatitis and Pruitus Agents > Glucocorticoids, High Potency > Desoximetasone
* Drug groups > Anti-inflammatory > DG01955  Corticosteroid > DG02068  Glucocorticoid
* Drug classes > Anti-inflammatory > DG01955  Corticosteroid
* Target-based classification of drugs > Nuclear receptors > Estrogen like receptors > 3-Ketosteroid receptor > NR3C1 (GR)
* Topical steroids potency [br08317.html] > Classification in the USA

Comment:
* ATC code: D07AC03 D07XC02
* Product: D03697<US>

Cross-references:
* CAS: 382-67-2
* PubChem: 17397790
* LigandBox: D03697
* NIKKAJI: J83.644C
